# POMT1
Organism: Homo sapiens

Complexes listed under this subunit:
HT_SC_Cluster295: DDI2, DDI1, NRIP2, NRIP3, POMT1 [Compleat]